Cobalt-precorrin 4 (cpd08370) in ModelSEED biochemistry

formula C44H42CoN4O16, charge -8, mass 943.0; SMILES CC1OC(=O)C[C@@]2(C)[C@H](CCC(=O)[O-])C3=CC4=[N+]5C(=C(CCC(=O)[O-])[C@]4(C)CC(=O)[O-])[CH-]c4c(CC(=O)[O-])c(CCC(=O)[O-])c6[n]4[Co-2]54[N]3[C@]12C1=C(CC(=O)[O-])[C@@](C)(CCC(=O)[O-])C(=[N+]14)[CH-]6; InChIKey BLPXKNMLQPIKAF-CDNVWSQKSA-H

Synonyms: 3,3',3'',3'''-{[(2S,3S,7S,11S,17R)-1-(1-hydroxyethyl)-2,7,12,18-tetrakis(carboxymethyl)-2,7,17-trimethyl-18,19-didehydrocorrin-3,8,13,17-kappa(4)N(21),N(22),N(23),N(24)]tetrapropanoato(9-)}cobaltate(5-) 1(1),2(1)-delta-lactone; Co-precorrin-4; cobalt-precorrin-4; cobalt-precorrin-4 pentaanion

KEGG C11540; MetaCyc CPD-9041; ChEBI 60061; BiGG copre4

Formed in:
- S-Adenosyl-L-methionine + Cobalt-factor III + Donor-H2 <=> S-Adenosyl-homocysteine + Cobalt-precorrin 4 + Acceptor (rxn44694, EC 2.1.1.272)
- S-Adenosyl-L-methionine + H+ + Cobalt-factor III + Donor-H2 <=> S-Adenosyl-homocysteine + Cobalt-precorrin 4 + Sulfur-Acceptors (rxn50473)
Consumed in:
- S-Adenosyl-homocysteine + H+ + Cobalt-precorrin 4 => S-Adenosyl-L-methionine + Cobalt-precorrin 3 (rxn04047, EC 2.1.1.131)
- S-Adenosyl-L-methionine + H+ + Cobalt-precorrin 4 <=> S-Adenosyl-homocysteine + Cobalt-precorrin 5 (rxn04048, EC 2.1.1.133)
- S-Adenosyl-L-methionine + H+ + Cobalt-precorrin 4 <=> S-Adenosyl-homocysteine + Cobalt-precorrin 5A (rxn39512, EC 2.1.1.271)